# RBL2
Organism: Homo sapiens
Identifier: Q08999
Protein name: Retinoblastoma-like protein 2

Regulation collected from pathway and interaction resources:
CDK2 (Cyclin-dependent kinase 2) inhibits RBL2 [BEL-Large-Corpus, BioGRID, HINT, HPRD, NetworKIN, PhosphoPoint, PhosphoSite, SIGNOR, iPTMnet, phosphoELM; PMID 10825149, 9188854, 17531812, 25852190, 33961781, 35271311, 9891079, 11042701, 11157749, 17570479, 20857408, 12006580, 15212693]
CCND3 (G1/S-specific cyclin-D3) inhibits RBL2 [ACSN, HINT, HPRD, Lit-BM-17, Wang; PMID 10385618, 10498883, 12006580, 9736735, 10572252, 16600870, 33961781, 26186194]
CDK4 (Cyclin-dependent kinase 4) inhibits RBL2 [ACSN, CancerCellMap, HINT, HPRD, PhosphoNetworks, PhosphoPoint, PhosphoSite, Wang, iPTMnet, phosphoELM; PMID 10385618, 10498883, 12006580, 9736735, 22094256, 33961781, 11157749]
CCND1 (G1/S-specific cyclin-D1) inhibits RBL2 [ACSN, CancerCellMap, HPRD, Wang; PMID 10385618, 10498883, 12006580, 9736735, 16600870]
CDK6 (Cyclin-dependent kinase 6) inhibits RBL2 [ACSN, CancerCellMap, HPRD, PhosphoNetworks, PhosphoPoint, PhosphoSite, SIGNOR, Wang, iPTMnet, phosphoELM; PMID 10385618, 10498883, 12006580, 9736735, 11157749]
CCND2 (G1/S-specific cyclin-D2) inhibits RBL2 [ACSN, Wang; PMID 10385618, 10498883, 12006580, 9736735]
PPP2CA (Serine/threonine-protein phosphatase 2A catalytic subunit alpha isoform) activates RBL2 [HINT, SIGNOR; PMID 12915404, 15467457]
TAF1 (Transcription initiation factor TFIID subunit 1) acts on RBL2 [HPRD, PhosphoPoint, SPIKE; PMID 9242374, 16713569]
CUL1+SKP1+SKP2 complex inhibits RBL2 [SIGNOR; PMID 12435635]
FOXO3 (Forkhead box protein O3) activates RBL2 [SPIKE, Wang; PMID 11884591]
NEK6 (Serine/threonine-protein kinase Nek6) acts on RBL2 [PhosphoSite, iPTMnet, phosphoELM; PMID 12023960]
RAF1 (RAF proto-oncogene serine/threonine-protein kinase) acts on RBL2 [HPRD, Lit-BM-17, PhosphoPoint; PMID 9819434]
Signalling regulators without a cited paper, each acts on RBL2: BRD2 [PhosphoPoint]; CDK1, CDK10, CDK11B, CDK12, CDK13, CDK16, CDK17, CDK18, CDK19, CDK20, CDK3, CDK5, CDK7, CDK8, CDK9 [HPRD, PhosphoSite, phosphoELM]
Signalling regulators without a cited paper, each activates RBL2: FOXO4, SMAD2, SMAD3, SMAD4, TP53 [Wang]
FOXO3 (Forkhead box protein O3) induces transcription of RBL2 [DoRothEA-A, JASPAR, KEGG, SIGNOR, TFactS, TFe, DoRothEA confidence A; PMID 11884591, 16493026]
CTCF (Transcriptional repressor CTCF) induces transcription of RBL2 [ExTRI, NTNU.Curated, PAZAR, TRRUST, DoRothEA confidence A; PMID 21325284]
EGR1 (Early growth response protein 1) induces transcription of RBL2 [ExTRI, PAZAR, TRRUST, DoRothEA confidence A; PMID 22431919]
FOXO1 (Forkhead box protein O1) induces transcription of RBL2 [TFactS; PMID 16493026]
FOXO4 (Forkhead box protein O4) induces transcription of RBL2 [DoRothEA-A, KEGG, PAZAR, TFactS, TFe, DoRothEA confidence A; PMID 11884591]
FOXP3 (Forkhead box protein P3) regulates transcription of RBL2 [HTRIdb; PMID 20554955]
NAB2 (NGFI-A-binding protein 2) induces transcription of RBL2 [TRRUST; PMID 22431919]
TWIST1 (Twist-related protein 1) represses transcription of RBL2 [SIGNOR, TRRUST, DoRothEA confidence D; PMID 19051271]
TWIST2 (Twist-related protein 2) represses transcription of RBL2 [SIGNOR, TRRUST, DoRothEA confidence D; PMID 19051271]
ZEB1 (Zinc finger E-box-binding homeobox 1) induces transcription of RBL2 [ExTRI, NTNU.Curated; PMID 16493026]
hsa-miR-106b targets the mRNA of RBL2 [miRTarBase; PMID 21283765, 23377830, 24166509]
hsa-miR-106a targets the mRNA of RBL2 [miRTarBase, ncRDeathDB; PMID 24045973, 24166509]
hsa-miR-17-5p targets the mRNA of RBL2 [miRTarBase; PMID 21283765, 23250421]
hsa-miR-20;hsa-miR-20a targets the mRNA of RBL2 [miRTarBase; PMID 21283765]
Small molecules without a cited paper, each acts on RBL2: 5284616 [CancerDrugsDB]
Phosphorylation at Thr401 by CDK4 [HPRD, KEA, PhosphoNetworks, PhosphoSite, phosphoELM; PMID 11157749]; CDK6 [HPRD, KEA, PhosphoNetworks, PhosphoSite, SIGNOR, phosphoELM; PMID 11157749]
Phosphorylation at Ser413 by CDK2 [HPRD, KEA, PhosphoSite, SIGNOR, phosphoELM; PMID 11157749]; CDK4 [HPRD, PhosphoSite, phosphoELM]; CDK6 [HPRD, PhosphoSite, phosphoELM]; CDK1 [HPRD, PhosphoSite, phosphoELM]; CDK3 [HPRD, PhosphoSite, phosphoELM]; CDK5 [HPRD, PhosphoSite, phosphoELM]; CDK10 [HPRD, PhosphoSite, phosphoELM]; CDK7 [HPRD, PhosphoSite, phosphoELM]; CDK8 [HPRD, PhosphoSite, phosphoELM]; CDK19 [HPRD, PhosphoSite, phosphoELM]; CDK11B [HPRD, PhosphoSite, phosphoELM]; CDK9 [HPRD, PhosphoSite, phosphoELM]; CDK13 [HPRD, PhosphoSite, phosphoELM]; CDK12 [HPRD, PhosphoSite, phosphoELM]; CDK16 [HPRD, PhosphoSite, phosphoELM]; CDK17 [HPRD, PhosphoSite, phosphoELM]; CDK18 [HPRD, PhosphoSite, phosphoELM]; CDK20 [HPRD, PhosphoSite, phosphoELM]
Phosphorylation at Thr417 by CDK2 [HPRD, KEA, PhosphoSite, SIGNOR, phosphoELM; PMID 11157749, 17570479]; CDK4 [HPRD, PhosphoNetworks, PhosphoSite, phosphoELM]; CDK6 [HPRD, PhosphoNetworks, PhosphoSite, phosphoELM]; CDK1 [HPRD, PhosphoSite, phosphoELM]; CDK3 [HPRD, PhosphoSite, phosphoELM]; CDK5 [HPRD, PhosphoSite, phosphoELM]; CDK10 [HPRD, PhosphoSite, phosphoELM]; CDK7 [HPRD, PhosphoSite, phosphoELM]; CDK8 [HPRD, PhosphoSite, phosphoELM]; CDK19 [HPRD, PhosphoSite, phosphoELM]; CDK11B [HPRD, PhosphoSite, phosphoELM]; CDK9 [HPRD, PhosphoSite, phosphoELM]; CDK13 [HPRD, PhosphoSite, phosphoELM]; CDK12 [HPRD, PhosphoSite, phosphoELM]; CDK16 [HPRD, PhosphoSite, phosphoELM]; CDK17 [HPRD, PhosphoSite, phosphoELM]; CDK18 [HPRD, PhosphoSite, phosphoELM]; CDK20 [HPRD, PhosphoSite, phosphoELM]
Phosphorylation at Ser639 by CDK2 [BEL-Large-Corpus, HPRD, KEA, PhosphoSite, SIGNOR, phosphoELM; PMID 11042701, 11157749, 17570479, 15212693]
Phosphorylation at Thr642 by CDK2 [HPRD, KEA, PhosphoSite, SIGNOR, phosphoELM; PMID 11157749]; CDK4 [HPRD, PhosphoNetworks, PhosphoSite, phosphoELM]; CDK6 [HPRD, PhosphoNetworks, PhosphoSite, phosphoELM]; CDK1 [HPRD, PhosphoSite, phosphoELM]; CDK3 [HPRD, PhosphoSite, phosphoELM]; CDK5 [HPRD, PhosphoSite, phosphoELM]; CDK10 [HPRD, PhosphoSite, phosphoELM]; CDK7 [HPRD, PhosphoSite, phosphoELM]; CDK8 [HPRD, PhosphoSite, phosphoELM]; CDK19 [HPRD, PhosphoSite, phosphoELM]; CDK11B [HPRD, PhosphoSite, phosphoELM]; CDK9 [HPRD, PhosphoSite, phosphoELM]; CDK13 [HPRD, PhosphoSite, phosphoELM]; CDK12 [HPRD, PhosphoSite, phosphoELM]; CDK16 [HPRD, PhosphoSite, phosphoELM]; CDK17 [HPRD, PhosphoSite, phosphoELM]; CDK18 [HPRD, PhosphoSite, phosphoELM]; CDK20 [HPRD, PhosphoSite, phosphoELM]
Phosphorylation at Ser659 by NEK6 [PhosphoSite, phosphoELM]
Phosphorylation at Ser662 by CDK2 [HPRD, KEA, PhosphoSite, SIGNOR, phosphoELM; PMID 11157749, 17570479]; CDK4 [HPRD, PhosphoSite, phosphoELM]; CDK6 [HPRD, PhosphoNetworks, PhosphoSite, phosphoELM]; CDK1 [HPRD, PhosphoSite, phosphoELM]; CDK3 [HPRD, PhosphoSite, phosphoELM]; CDK5 [HPRD, PhosphoSite, phosphoELM]; CDK10 [HPRD, PhosphoSite, phosphoELM]; CDK7 [HPRD, PhosphoSite, phosphoELM]; CDK8 [HPRD, PhosphoSite, phosphoELM]; CDK19 [HPRD, PhosphoSite, phosphoELM]; CDK11B [HPRD, PhosphoSite, phosphoELM]; CDK9 [HPRD, PhosphoSite, phosphoELM]; CDK13 [HPRD, PhosphoSite, phosphoELM]; CDK12 [HPRD, PhosphoSite, phosphoELM]; CDK16 [HPRD, PhosphoSite, phosphoELM]; CDK17 [HPRD, PhosphoSite, phosphoELM]; CDK18 [HPRD, PhosphoSite, phosphoELM]; CDK20 [HPRD, PhosphoSite, phosphoELM]
Phosphorylation at Ser672 by CDK4 [HPRD, KEA, PhosphoNetworks, PhosphoSite, phosphoELM; PMID 11157749]; CDK6 [HPRD, KEA, PhosphoNetworks, PhosphoSite, SIGNOR, phosphoELM; PMID 11157749]; MAP3K13 [PhosphoSite]
Phosphorylation at Ser688 by CDK2 [HPRD, KEA, PhosphoSite, SIGNOR, phosphoELM; PMID 11157749]; CDK4 [HPRD, PhosphoSite, phosphoELM]; CDK6 [HPRD, PhosphoSite, phosphoELM]; CDK1 [HPRD, PhosphoSite, phosphoELM]; CDK3 [HPRD, PhosphoSite, phosphoELM]; CDK5 [HPRD, PhosphoSite, phosphoELM]; CDK10 [HPRD, PhosphoSite, phosphoELM]; CDK7 [HPRD, PhosphoSite, phosphoELM]; CDK8 [HPRD, PhosphoSite, phosphoELM]; CDK19 [HPRD, PhosphoSite, phosphoELM]; CDK11B [HPRD, PhosphoSite, phosphoELM]; CDK9 [HPRD, PhosphoSite, phosphoELM]; CDK13 [HPRD, PhosphoSite, phosphoELM]; CDK12 [HPRD, PhosphoSite, phosphoELM]; CDK16 [HPRD, PhosphoSite, phosphoELM]; CDK17 [HPRD, PhosphoSite, phosphoELM]; CDK18 [HPRD, PhosphoSite, phosphoELM]; CDK20 [HPRD, PhosphoSite, phosphoELM]
Phosphorylation at Thr694 by CDK2 [HPRD, KEA, PhosphoSite, SIGNOR, phosphoELM; PMID 11157749, 17570479]; CDK4 [HPRD, PhosphoNetworks, PhosphoSite, phosphoELM]; CDK6 [HPRD, PhosphoNetworks, PhosphoSite, phosphoELM]; CDK1 [HPRD, PhosphoSite, phosphoELM]; CDK3 [HPRD, PhosphoSite, phosphoELM]; CDK5 [HPRD, PhosphoSite, phosphoELM]; CDK10 [HPRD, PhosphoSite, phosphoELM]; CDK7 [HPRD, PhosphoSite, phosphoELM]; CDK8 [HPRD, PhosphoSite, phosphoELM]; CDK19 [HPRD, PhosphoSite, phosphoELM]; CDK11B [HPRD, PhosphoSite, phosphoELM]; CDK9 [HPRD, PhosphoSite, phosphoELM]; CDK13 [HPRD, PhosphoSite, phosphoELM]; CDK12 [HPRD, PhosphoSite, phosphoELM]; CDK16 [HPRD, PhosphoSite, phosphoELM]; CDK17 [HPRD, PhosphoSite, phosphoELM]; CDK18 [HPRD, PhosphoSite, phosphoELM]; CDK20 [HPRD, PhosphoSite, phosphoELM]
Phosphorylation at Ser952 by CDK2 [HPRD, KEA, PhosphoSite, SIGNOR, phosphoELM; PMID 11042701, 11157749, 17570479]
Phosphorylation at Ser973 by CDK2 [BEL-Large-Corpus, KEA; PMID 11042701, 11157749, 15212693]
Phosphorylation at Ser982 by CDK2 [BEL-Large-Corpus, KEA; PMID 11042701, 11157749, 15212693]
Phosphorylation at Ser1035 by CDK4 [HPRD, KEA, PhosphoNetworks, PhosphoSite, phosphoELM; PMID 11157749]; CDK6 [HPRD, KEA, PhosphoNetworks, PhosphoSite, SIGNOR, phosphoELM; PMID 11157749]
Phosphorylation at Ser1044 by CDK2 [HPRD, KEA, PhosphoSite, SIGNOR, phosphoELM; PMID 11157749, 17570479]; CDK4 [HPRD, PhosphoNetworks, PhosphoSite, phosphoELM]; CDK6 [HPRD, PhosphoNetworks, PhosphoSite, phosphoELM]; CDK1 [HPRD, PhosphoSite, phosphoELM]; CDK3 [HPRD, PhosphoSite, phosphoELM]; CDK5 [HPRD, PhosphoSite, phosphoELM]; CDK10 [HPRD, PhosphoSite, phosphoELM]; CDK7 [HPRD, PhosphoSite, phosphoELM]; CDK8 [HPRD, PhosphoSite, phosphoELM]; CDK19 [HPRD, PhosphoSite, phosphoELM]; CDK11B [HPRD, PhosphoSite, phosphoELM]; CDK9 [HPRD, PhosphoSite, phosphoELM]; CDK13 [HPRD, PhosphoSite, phosphoELM]; CDK12 [HPRD, PhosphoSite, phosphoELM]; CDK16 [HPRD, PhosphoSite, phosphoELM]; CDK17 [HPRD, PhosphoSite, phosphoELM]; CDK18 [HPRD, PhosphoSite, phosphoELM]; CDK20 [HPRD, PhosphoSite, phosphoELM]
Phosphorylation at Ser1068 by CDK2 [HPRD, KEA, PhosphoSite, SIGNOR, phosphoELM; PMID 11157749]; CDK4 [HPRD, PhosphoNetworks, PhosphoSite, phosphoELM]; CDK6 [HPRD, PhosphoNetworks, PhosphoSite, phosphoELM]; CDK1 [HPRD, PhosphoSite, phosphoELM]; CDK3 [HPRD, PhosphoSite, phosphoELM]; CDK5 [HPRD, PhosphoSite, phosphoELM]; CDK10 [HPRD, PhosphoSite, phosphoELM]; CDK7 [HPRD, PhosphoSite, phosphoELM]; CDK8 [HPRD, PhosphoSite, phosphoELM]; CDK19 [HPRD, PhosphoSite, phosphoELM]; CDK11B [HPRD, PhosphoSite, phosphoELM]; CDK9 [HPRD, PhosphoSite, phosphoELM]; CDK13 [HPRD, PhosphoSite, phosphoELM]; CDK12 [HPRD, PhosphoSite, phosphoELM]; CDK16 [HPRD, PhosphoSite, phosphoELM]; CDK17 [HPRD, PhosphoSite, phosphoELM]; CDK18 [HPRD, PhosphoSite, phosphoELM]; CDK20 [HPRD, PhosphoSite, phosphoELM]
Phosphorylation at Ser1080 by CDK2 [HPRD, KEA, PhosphoSite, SIGNOR, phosphoELM; PMID 11157749, 17570479]; CDK4 [HPRD, PhosphoNetworks, PhosphoSite, phosphoELM]; CDK6 [HPRD, PhosphoNetworks, PhosphoSite, phosphoELM]; CDK1 [HPRD, PhosphoSite, phosphoELM]; CDK3 [HPRD, PhosphoSite, phosphoELM]; CDK5 [HPRD, PhosphoSite, phosphoELM]; CDK10 [HPRD, PhosphoSite, phosphoELM]; CDK7 [HPRD, PhosphoSite, phosphoELM]; CDK8 [HPRD, PhosphoSite, phosphoELM]; CDK19 [HPRD, PhosphoSite, phosphoELM]; CDK11B [HPRD, PhosphoSite, phosphoELM]; CDK9 [HPRD, PhosphoSite, phosphoELM]; CDK13 [HPRD, PhosphoSite, phosphoELM]; CDK12 [HPRD, PhosphoSite, phosphoELM]; CDK16 [HPRD, PhosphoSite, phosphoELM]; CDK17 [HPRD, PhosphoSite, phosphoELM]; CDK18 [HPRD, PhosphoSite, phosphoELM]; CDK20 [HPRD, PhosphoSite, phosphoELM]
Phosphorylation at Thr1097 by CDK2 [HPRD, KEA, PhosphoSite, SIGNOR, phosphoELM; PMID 11157749, 17570479]; CDK4 [HPRD, PhosphoNetworks, PhosphoSite, phosphoELM]; CDK6 [HPRD, PhosphoNetworks, PhosphoSite, phosphoELM]; CDK1 [HPRD, PhosphoSite, phosphoELM]; CDK3 [HPRD, PhosphoSite, phosphoELM]; CDK5 [HPRD, PhosphoSite, phosphoELM]; CDK10 [HPRD, PhosphoSite, phosphoELM]; CDK7 [HPRD, PhosphoSite, phosphoELM]; CDK8 [HPRD, PhosphoSite, phosphoELM]; CDK19 [HPRD, PhosphoSite, phosphoELM]; CDK11B [HPRD, PhosphoSite, phosphoELM]; CDK9 [HPRD, PhosphoSite, phosphoELM]; CDK13 [HPRD, PhosphoSite, phosphoELM]; CDK12 [HPRD, PhosphoSite, phosphoELM]; CDK16 [HPRD, PhosphoSite, phosphoELM]; CDK17 [HPRD, PhosphoSite, phosphoELM]; CDK18 [HPRD, PhosphoSite, phosphoELM]; CDK20 [HPRD, PhosphoSite, phosphoELM]
Phosphorylation at Ser1112 by CDK2 [HPRD, KEA, PhosphoSite, SIGNOR, phosphoELM; PMID 11157749, 17570479, 12006580]; CDK4 [HPRD, PhosphoNetworks, PhosphoSite, phosphoELM]; CDK6 [HPRD, PhosphoNetworks, PhosphoSite, phosphoELM]; CDK1 [HPRD, PhosphoSite, phosphoELM]; CDK3 [HPRD, PhosphoSite, phosphoELM]; CDK5 [HPRD, PhosphoSite, phosphoELM]; CDK10 [HPRD, PhosphoSite, phosphoELM]; CDK7 [HPRD, PhosphoSite, phosphoELM]; CDK8 [HPRD, PhosphoSite, phosphoELM]; CDK19 [HPRD, PhosphoSite, phosphoELM]; CDK11B [HPRD, PhosphoSite, phosphoELM]; CDK9 [HPRD, PhosphoSite, phosphoELM]; CDK13 [HPRD, PhosphoSite, phosphoELM]; CDK12 [HPRD, PhosphoSite, phosphoELM]; CDK16 [HPRD, PhosphoSite, phosphoELM]; CDK17 [HPRD, PhosphoSite, phosphoELM]; CDK18 [HPRD, PhosphoSite, phosphoELM]; CDK20 [HPRD, PhosphoSite, phosphoELM]
Binding partners, no direction known: BRF1 [HPRD, MPPI; PMID 10330166]; FOXO6 [KEGG]; HDAC1 [DIP, HPRD, NetPath, SPIKE, Wang; PMID 9724731, 10969803, 9858615]; ID2 [BioGRID, HPRD, NetPath, SPIKE, Wang; PMID 16776654, 11034201]; LIN37 [HINT, IntAct; PMID 17531812, 33961781]; LIN52 [ELM, HINT; PMID 25917549, 33513914, 17531812]; LIN54 [HINT, IntAct, SPIKE; PMID 17531812, 19725879]; LIN9 [HINT, IntAct; PMID 17531812, 33961781]; PHB1 [HPRD, InnateDB, Lit-BM-17; PMID 10376528, 10523633]; RBBP8 [DIP, HINT, HPRD, Lit-BM-17, SPIKE; PMID 10449734, 16600870, 9721205]; RBL1 [Cui2007, Wang]; RINT1 [HPRD, Lit-BM-17, SPIKE; PMID 16600870, 17470549]; TFDP1 [CancerCellMap, NetPath, Wang; PMID 7760804, 8657117]; TFDP2 [HINT, Wang; PMID 17531812, 33961781]

Intercellular roles and location: intracellular
NetPath pathways: Fibroblast growth factor-1 (FGF1); Inhibitor of differentiation (ID); Transforming growth factor beta (TGF-beta) receptor